Letrozole
Danio rerio, Comparative Toxicogenomics Database, MeSH D000077289

Letrozole results in decreased expression of mRNA:
- esr1, vtg1, vtg2 (PMID 20044124)
